Reaction: 2 H(+) (MNXM1) + dCMP (MNXM266) + 2 phosphate (MNXM9) = dCTP (MNXM360) + 2 H2O (WATER)
Mass and charge balanced.

The same reaction in each source database:
- MetaCyc: dCTP + 2 H2O => dCMP + 2 phosphate + 2 H+
- Rhea: dCTP + 2 H2O = dCMP + 2 phosphate + 2 H(+)
- ModelSEED: 2 H2O + dCTP = 2 Phosphate + 3 H+ + dCMP

Names: apyrase
EC numbers: 3.6.1.5 (apyrase)
Source identifiers: MetaCyc RXN-14198, Rhea 64944, ModelSEED rxn42761
MetaNetX MNXR118561
